Regulon: Zur regulon
Organism: Saccharophagus degradans 2-40
Source: RegPrecise 3
Regulator type: Transcription factor
Regulation mode: repressor
Size: 6 genes in 3 operons
Method: comparative genomics reconstruction; positions are relative to the first gene's start codon
Biological process: Zinc homeostasis
Effector: Zinc ion, (Zn2+)
Regulator family: FUR
Regulator locus tag: Sde_1974, Sde_0059
Regulog: Zur - Oceanospirillales/Alteromonadales

Regulated operons:
Operon znuA
  Site: GTTATGTTATCATATAACACTTT at -80 (score 6)
  znuA (Sde_0060): Zinc ABC transporter, periplasmic-binding protein ZnuA
Operon yciC-PF08856
  Site: ATAATGATATCATATATCATATC at -184 (score 5.6)
  yciC (Sde_1980): Putative metal chaperone, GTPase of COG0523 family
  PF08856 (Sde_1979): hypothetical protein
Operon zur-znuC-znuB
  Site: AAAGTGTTATATGATAACATAAC at -51 (score 6.1)
  zur (Sde_0059): Zinc uptake regulation protein ZUR
  znuC (Sde_0058): Zinc ABC transporter, ATP-binding protein ZnuC
  znuB (Sde_0057): Zinc ABC transporter, inner membrane permease protein ZnuB
